Organism: Pseudomonas aeruginosa (strain UCBPP-PA14)

Sub-pathway: L-seryl-tRNA(Sec) from L-serine and tRNA(Sec)
Step 1 of 1: Serine--tRNA ligase, gene serS (PA14_30330), UniProt Q02NA4, EC 6.1.1.11
  tRNA(Ser) + L-serine + ATP = L-seryl-tRNA(Ser) + AMP + diphosphate + H(+) [RHEA:12292]
  tRNA(Sec) + L-serine + ATP = L-seryl-tRNA(Sec) + AMP + diphosphate + H(+) [RHEA:42580]
  Location: Cytoplasm
  Evidence for the pathway: by sequence model

Sub-pathway: selenocysteinyl-tRNA(Sec) from L-seryl-tRNA(Sec) (bacterial route)
Step 1 of 1: L-seryl-tRNA(Sec) selenium transferase, gene selA (PA14_63540), UniProt Q02FL3, EC 2.9.1.1
  L-seryl-tRNA(Sec) + selenophosphate + H(+) = L-selenocysteinyl-tRNA(Sec) + phosphate [RHEA:22728]
  Cofactors: pyridoxal 5'-phosphate
  Location: Cytoplasm
  Evidence for the pathway: by sequence model

Pathway: selenocysteinyl-tRNA(Sec) biosynthesis (aminoacyl-trna biosynthesis) in Pseudomonas aeruginosa (strain UCBPP-PA14).
